Organism: Homo sapiens

Receptors in cell-cell communication lists:
- KLRB1 (Killer cell lectin-like receptor subfamily B member 1): listed by CellChatDB (via LIANA), CellChatDB v2, CellPhoneDB (via LIANA), CellTalkDB, ConnectomeDB2025, ICELLNET v2, LIANA consensus, NicheNet v2, OmniPath ligrecextra, connectomeDB2020; CLEC signalling; cell-cell contact; plasma membrane ligand; PMID 24223577, 21572041, 29721382, 26147876, 12858173, 14990792, 16339512, 16751398, 36028489

Ligand: CLEC2D
Protein name: C-type lectin domain family 2 member D